# Pyridoxal kinase (PDXK, UniProt O00764)

Organism: Homo sapiens
Cofactors: Zinc
EC: 2.7.1.35
Copies in the complex: 2

## Reactions catalysed
Adenosine triphosphate + Pyridoxal <=> Adenosine diphosphate + Pyridoxal 5'-phosphate
Pyridoxal 5'-phosphate + Water <= Pyridoxal + Phosphoric acid
Pyridoxamine + Phosphoric acid => Pyridoxamine 5'-phosphate + Water
Pyridoxine + Phosphoric acid => Pyridoxine 5'-phosphate + Water

## Function
Required for synthesis of pyridoxal-5-phosphate from vitamin B6.